MNXR99973: Gal-Gal-Gal-Gal-Gal-Glc-Cer (cho) exchange

Reaction: Gal-Gal-Gal-Gal-Gal-Glc-Cer [side 1] = Gal-Gal-Gal-Gal-Gal-Glc-Cer [side 2]
Mass and charge balanced. Transport between compartments.
Compounds:
- Gal-Gal-Gal-Gal-Gal-Glc-Cer (MNXM163812; biggM:galgalgalthcrm_cho)

The same reaction in each source database:
- BiGG EX_galgalgalthcrm_cho_e (Gal-Gal-Gal-Gal-Gal-Glc-Cer (cho) exchange): Gal-Gal-Gal-Gal-Gal-Glc-Cer [model boundary] = Gal-Gal-Gal-Gal-Gal-Glc-Cer [extracellular]
- BiGG GALGALGALTHCRMte_cho (Galgalgalthcrm hs transport): Gal-Gal-Gal-Gal-Gal-Glc-Cer [extracellular] = Gal-Gal-Gal-Gal-Gal-Glc-Cer [cytosol]
- BiGG GALGALGALTHCRMtg_cho (Galgalgalthcrm hs intracellular transport): Gal-Gal-Gal-Gal-Gal-Glc-Cer [Golgi] = Gal-Gal-Gal-Gal-Gal-Glc-Cer [cytosol]
